Hist1h2bb: innate immunity interactions
Curated in InnateDB. Organism: Mus musculus.

Complex of 45 interactors (physical association; Oasl1 dna, Irf7 dna, Fgl2 dna, Ccl5 dna, Edil3 dna, Hist1h2bb dna, Il10 dna, Rsad2 dna, Ccrn4l dna, Mx1 dna, Cd72 dna, Ifih1 dna, Cmpk2 dna, Zfp583 dna, Cbr2 dna, Oas3 dna, Mx2 dna, Gpr85 dna, Ifi27l2a dna, Bank1 dna, Olfr1230 dna, Oasl2 dna, Il27 dna, Stard6 dna, Ddx60 dna, Ddhd1 dna, Nusap1 dna, Nt5c3 dna, Rtp4 dna, Mrto4 dna, Cenpw dna, Htr2a dna, Siglec1 dna, Fbxo39 dna, Rad51 dna, Usp18 dna, Cdkn2c dna, Rdh14 dna, Plk1 dna, Ddx58 dna, Gm5129 dna, Dhx58 dna). chromatin immunoprecipitation assay, macrophage, bone marrow, PMID 22982991